Relations of Homo sapiens PCAT19 in Comparative Toxicogenomics Database, through Pathway Commons

PCAT19 is affected by 4,4'-sulfonyldiphenol [PMID 31601247]; N,N-diethyl-m-toluamide [PMID 28991164]; bisphenol A [PMID 31601247]; fipronil [PMID 28991164].